MNXR199142: (S)-lactate:NAD+,ferredoxin oxidoreductase

Reaction: 2 NADH + 2 an oxidized ferredoxin [iron-sulfur] cluster + pyruvate = (S)-lactate + 2 a reduced ferredoxin [iron-sulfur] cluster + 2 NAD(+)
Mass and charge balanced.
Compounds:
- NADH (MNXM10; chebi:57945), C21H27N7O14P2, charge -2, SMILES NC(=O)C1=CN([C@@H]2O[C@H](COP(=O)([O-])OP(=O)([O-])OC[C@H]3O[C@@H](N4C=NC5=C4N=CN=C5N)[C@H](O)[C@@H]3O)[C@@H](O)[C@H]2O)C=CC1
- an oxidized ferredoxin [iron-sulfur] cluster (MNXM178; metacycM:Oxidized-ferredoxins), Fe2S2*8, charge 2, SMILES [*][*][Fe+3]1([*][*])[S-2][Fe+3]([*][*])([*][*])[S-2]1
- pyruvate (MNXM23; chebi:15361), C3H3O3, charge -1, SMILES CC(=O)C(=O)[O-]
- (S)-lactate (MNXM1371363; chebi:16651), C3H5O3, charge -1, SMILES C[C@H](O)C(=O)[O-]
- a reduced ferredoxin [iron-sulfur] cluster (MNXM169; metacycM:Reduced-ferredoxins), Fe2S2*8, charge 1, SMILES [*][*][Fe+2]1([*][*])[S-2][Fe+3]([*][*])([*][*])[S-2]1
- NAD(+) (MNXM8; chebi:57540), C21H26N7O14P2, charge -1, SMILES NC(=O)C1=CC=C[N+]([C@@H]2O[C@H](COP(=O)([O-])OP(=O)([O-])OC[C@H]3O[C@@H](N4C=NC5=C4N=CN=C5N)[C@H](O)[C@@H]3O)[C@@H](O)[C@H]2O)=C1
EC numbers: 1.1.1.436 (lactate dehydrogenase (NAD(+),ferredoxin))

The same reaction in each source database:
- KEGG R13050 ((S)-lactate:NAD+,ferredoxin oxidoreductase): (S)-Lactate + 2 NAD+ + 2 Reduced ferredoxin <=> Pyruvate + 2 NADH + 2 Oxidized ferredoxin
